EC 1.13.11.27: 4-hydroxyphenylpyruvate dioxygenase (BRENDA) (part 2 of 9)
Reaction: 4-hydroxyphenylpyruvate + O2 = homogentisate + CO2

Natural substrates and products:
- HpdR positively regulates hpdA expression through direct binding to the HpdA promoter within a region containing two conserved direct repeat sequences. HpdR-dependent hpdA transcription occurs in the presence of 4-hydroxyphenylpyruvate, tyrosine, and phenylalanine, as well as during starvation; Sinorhizobium meliloti [Loprasert 2007]
- 4-hydroxyphenylpyruvate + O2 -> 2,5-dihydroxyphenylacetate + CO2; Pseudomonas fluorescens [He 2009]
- 4-hydroxyphenylpyruvate + O2 -> homogentisate + CO2; Pseudomonas fluorescens, Streptomyces avermitilis, Coptis japonica var. dissecta, Shewanella oneidensis, Shewanella oneidensis MR-1 / ATCC 700550, Salvia miltiorrhiza, Arabidopsis thaliana, Daucus carota, Paracoccidioides brasiliensis, Homo sapiens, Streptomyces avermitilis ATCC 31267, Avena sativa, Pseudomonas fluorescens ATCC 13525, Rattus norvegicus, Sus scrofa, Medicago sativa [Borowski 2004, Gunsior 2004, Molchanov 2009, Liang 2008, Turick 2009, Xiao 2009, Raspail 2011, Rocaboy-Faquet 2014, Moran 2014, Salerno 2014, Xu 2014, Xu 2015, Garcia 2015, Kramer 2014, Wang 2015a, Wang 2016, Wojcik 2014, Silva 2015, Wang 2015b, Chiari 2015, Jiang 2017, Fu 2019]
- 4-hydroxyphenylpyruvate + O2 -> homogentisate + CO2 (enzyme is involved in production of homogentisate, the aromatic precursor of all phenylquinones); Daucus carota [Garcia 1997]
- 4-hydroxyphenylpyruvate + O2 -> homogentisate + CO2 (enzyme participates in catabolism of tyrosine); Sus scrofa [Buckthal 1987]
- 4-hydroxyphenylpyruvate + O2 -> homogentisate + CO2 (hppD is transcriptionally activated by HpdA and repressed by HpdR); Streptomyces coelicolor [Yang 2007]
- 4-hydroxyphenylpyruvate + O2 -> homogentisate + CO2 (key enzyme involved in tyrosine catabolism, congenital 4-hydroxyphenylpyruvate dioxygenase deficiency is a rare, relatively benign condition known as hereditary type III tyrosinemia); Homo sapiens [Aarenstrup 2002]
- 4-hydroxyphenylpyruvate + O2 -> homogentisate + CO2 (second step of oxidative tyrosine catabolism); Picrophilus torridus, Picrophilus torridus DSM 9790 [Frick 2014]
- 4-hydroxyphenylpyruvate + O2 -> homogentisate + CO2 (the conversion of 4-hydroxyphenyl-pyruvate to homogentisate involves oxidative decarboxylation, side-chain migration and aromatic hydroxylation in a single catalytic cycle. The 4-HPPD reaction is unusual in that the 2-oxoacid and prime substrate moieties are contained within the same molecule); Homo sapiens [Lin 2013]
- 4-hydroxyphenylpyruvate + O2 -> homogentisate + CO2 + 4-hydroxyphenylacetate (product: the wild-type enzyme produces 85% homogentisate and 15% 4-hydroxyphenylacetate); Streptomyces avermitilis [Shah 2011]
- 4-hydroxyphenylpyruvate + O2 -> homogentisate + CO2 + 4-hydroxyphenylacetate (product: the wild-type enzyme produces 90% homogentisate, 1% quinolacetate, and 9% 4-hydroxyphenylacetate); Streptomyces avermitilis [Shah 2013]

Substrates and products:
- Single turnover kinetics are observed spectrophotometrically by mixing equal volumes of the anaerobic enzyme-substrate complex and solutions containing molecular oxygen in the presence of saturating HPP using a stopped-flow spectrophotometer. k1 = 7.4 x 100000 /M/s, k2 = 74 /s, k3 = 13.2 /s, k4 = 1.6 /s, indicating the accumulation of three catalytic intermediates. The kinetic data observed with substrate substituted with deutererons for aromatic protons are not significantly different from those observed with the proteo substrate. The final phase in catalysis (k4), decreases to 0.7 /s in the presence of deuterium oxide solvent, indicating the involvement of a solvent-derived proton in this step.; Streptomyces avermitilis [Johnson-Winters 2005]
- no activity is observed for 3-hydroxyphenylpyruvate, 3,4-dihydroxyphenylpyruvate, 4-hydroxyphenylglyoxylate, phenylpyruvate, 2-oxoglutarate, glyoxylate, pyruvate, oxaloacetate or oxobutyrate; Picrophilus torridus, Picrophilus torridus DSM 9790 [Frick 2014]
- (2-fluoro-4-hydroxyphenyl)pyruvate + O2 -> (3-fluoro-2,5-dihydroxyphenyl)pyruvate + CO2; Pseudomonas sp., Pseudomonas sp. P.J. 874 [Pascal 1985]
- (4-hydroxyphenyl)-pyruvate + O2 -> homogentisate + CO2; Streptomyces avermitilis [Johnson-Winters 2003]
- 2-thienylpyruvate + O2 -> ? + CO2; Sus scrofa [Forbes 1994]
- 3,4-dihydroxyphenylpyruvate + O2 -> ? + CO2; Gallus gallus, Rattus norvegicus [Fellmann 1987, Fellman 1972]
- 3-thienylpyruvate + O2 -> 3-carboxymethyl-3-thiolene-2-one + CO2; Sus scrofa [Forbes 1994]
- 4-fluorophenylpyruvate + O2 -> 4-fluoro-2-hydroxyphenylacetate + CO2; Gallus gallus [Fellmann 1987]
- 4-hydroxyphenylpyruvate + O2 -> homogentisate + CO2; Homo sapiens, Pseudomonas sp., Pseudomonas sp. P.J. 874, Gallus gallus, Sus scrofa, Synechococcus elongatus PCC 7942 = FACHB-805, Echinochloa crus-galli, Daucus carota, Cavia porcellus, Rattus norvegicus, Bos taurus, Oryctolagus cuniculus, Canis lupus familiaris, Frog, Platyrrhini, Oncorhynchus mykiss, Didelphidae, Zea mays, Arabidopsis sp., Streptomyces avermitilis, Streptomyces coelicolor, Setaria faberi, Picrophilus torridus, Picrophilus torridus DSM 9790, Ralstonia pickettii, Enterobacter sp., Klebsiella pneumoniae, Alcaligenes faecalis, Sphingobium sp., Avena sativa, Arabidopsis thaliana [Lindstedt 1987a, Lindstedt 1987b, Fellmann 1987, Bradley 1986, Pascal 1985, Rundgren 1983, Evans 1983, Lindstedt 1982a, Lindstedt 1982b, Roche 1982, Muehl 1982, Lin 2002, Rundgren 1977a, Rundgren 1977b, Lindstedt 1977, Wada 1975, Garcia 1997, Abbott 1974, Fellman 1972, La Du 1956, Barta 1996, Forbes 1994, Ellis 1996, Aarenstrup 2002, Serre 1999]
- 4-hydroxyphenylpyruvate + O2 -> homogentisate + CO2; further papers [Garcia 2000, Ellis 1995, Garcia 1999, Johnson-Winters 2005, Yang 2007, Grossmann 2007, Lin 2013, Frick 2014, Salerno 2014, Garcia 2015, Seo 2020, Huang 2021, Singh 2018, Liu 2020, Feng 2020, Hawkes 2019, Schindler 2019, Lin 2019b]
- 4-hydroxyphenylpyruvate + O2 -> homogentisate + CO2 (4-hydroxyphenylpyruvate dioxygenase does not use phenolpyruvate as a substrate in normal plant metabolism); Arabidopsis thaliana [Purpero 2006]
- 4-hydroxyphenylpyruvate + O2 -> homogentisate + CO2 (activity with the keto-form of 4-hydroxyphenylpyruvate is 40times higher than with the enol tautomer); Homo sapiens [Lindblad 1977]
- 4-hydroxyphenylpyruvate + O2 -> homogentisate + CO2 (best substrate); Sus scrofa [Buckthal 1987]
- 4-hydroxyphenylpyruvate + O2 -> homogentisate + CO2 (evidence against participation of a quinol as a free intermediate); Bos taurus [Nakai 1975]
- 4-hydroxyphenylpyruvate + O2 -> homogentisate + CO2 (product: homogentisate is an intermediate of the tyrosine degradation pathway, and a precursor of a redox-cycling metabolite, pyomelanin); Shewanella oneidensis, Shewanella oneidensis MR-1 / ATCC 700550 [Turick 2009]
- 4-hydroxytetrafluorophenylpyruvate + O2 -> ? + CO2; Sus scrofa [Forbes 1994]
- 4-methylphenylpyruvate + O2 -> ? + CO2 (poor substrate); Gallus gallus [Fellmann 1987]
- [(4-hydroxyphenyl)thio]pyruvate + O2 -> [(4-hydroxyphenyl)sulfinyl]acetate + CO2 (substrate undergoes oxidative decarboxylation and sulfoxidation to give [(4-hydroxyphenyl)sulfinyl]acetate, ring oxidation is not observed); Pseudomonas sp., Pseudomonas sp. P.J. 874 [Pascal 1985]
- phenylpyruvate + O2 -> 2-hydroxyphenylacetate + CO2; Pseudomonas sp., Pseudomonas sp. P.J. 874, Gallus gallus, Homo sapiens, Rattus norvegicus, Sus scrofa [Lindstedt 1987b, Fellmann 1987, Rundgren 1983, Lindblad 1977, Rundgren 1977a, Lindstedt 1977, Fellman 1972, Forbes 1994]
- phenylpyruvate + O2 -> 2-hydroxyphenylacetate + CO2 (at 10% of the activity with 4-hydroxyphenylpyruvate); Sus scrofa [Buckthal 1987]

Metals and ions:
- Ca2+ (66.5% of the activity with Fe2+); Sphingobium sp. [Liu 2020]
- copper (0.4 atoms of Fe per 89000 Da enzyme. Removal of copper does not correlate with loss of activity); Sus scrofa [Buckthal 1987, Roche 1982]
- copper (variable amounts of copper: 0.2-0.5 mol per mol of enzyme); Pseudomonas sp. [Lindstedt 1977]
- Fe (Fe(II), Fe(III), and Fe(IV) during oxygenation and hydroxylation, overview. The iron ion is coordinated by a His-His-Glu triad, structure of HPPD-Fe(II)-acetate complex, overview); Pseudomonas fluorescens [Wojcik 2014]
- Fe2+; Pseudomonas fluorescens, Coptis japonica var. dissecta, Salvia miltiorrhiza [Molchanov 2009, Liang 2008, Xiao 2009]
- Fe2+ (a Fe(II)-dependent dioxygenase, Fe2+ is involved in the catalytic mechanism binding to the substrate, overview); Streptomyces avermitilis [Shah 2013]
- Fe2+ (a Fe(II)-dependent non-heme oxygenase); Homo sapiens [Xu 2014]
- Fe2+ (an iron-dependent, nonheme oxygenase enzyme); Sus scrofa [Chiari 2015]
- Fe2+ (essential role for enzyme bound zinc); Pseudomonas sp. [Lindstedt 1977]
- Fe2+ (essential role for enzyme-bound Fe2+ in catalytic process); Pseudomonas sp. [Lindstedt 1987b]
- Fe2+ (in octahedral complex with His205, His287, Glu373 and three water molecules); Arabidopsis thaliana [Yang 2004]
- Fe2+ (involved in catalysis); Pseudomonas fluorescens, Paracoccidioides brasiliensis, Arabidopsis thaliana, Streptomyces avermitilis, Homo sapiens [Moran 2014]
- Fe2+ (required); Arabidopsis thaliana, Sphingobium sp. [Wang 2015b, Liu 2020]
- Fe2+ (required for activity); Streptomyces avermitilis [Gunsior 2004]
- Fe2+ (required for activity, the active-site iron is in the ferric oxidation state and coordinated by the side chains of two histidines and on glutamate); Pseudomonas fluorescens [Borowski 2004]
- Fe2+ (required for catalysis, mechanism, overview); Rattus norvegicus, Arabidopsis thaliana [Silva 2015]
- Fe2+ (restores activity after inactivation by Fe2+-chelators); Homo sapiens [Lindstedt 1987a]
- Fe2+ (the enol tautomer of 4-hydroxyphenylpyruvate appears to form a 2:1 complex with enzyme-bound Fe2+, the tautomerizable keto group with a double bond in 3-4 position favors productive substrate binding to Fe2+); Pseudomonas sp. [Lindstedt 1982a]
- Fe3+ (95% of the reactivity with Fe2+); Sphingobium sp. [Liu 2020]
- Fe3+ (ferric iron in a rhombic ligand field); Gallus gallus [Wada 1975]
- Fe3+ (iron in the Fe3+ form must be reduced for enzyme activity); Pseudomonas sp. [Lindstedt 1987b]
- Iron; Streptomyces avermitilis [Kavana 2003, Neidig 2004]
- Iron (0.37 atoms per protomer); Avena sativa, Arabidopsis thaliana [Hawkes 2019]
- Iron (0.88 mol of iron per mol of enzyme); Gallus gallus [Fellmann 1987]
- Iron (0.9 atoms of Fe per 89000 Da enzyme. Removal of iron correlates with loss of activity); Sus scrofa [Buckthal 1987, Roche 1982]
- Iron (0.95 mol of iron per mol of enzyme); Pseudomonas sp. [Lindstedt 1987b, Lindstedt 1982a]
- Iron (contains 1 atom of iron per enzyme subunit); Gallus gallus [Wada 1975]
- Iron (distorted square-pyramidal coordination with Glu349, His187, His270); Streptomyces avermitilis [Brownlee 2004]
- Iron (iron-tyrosinate protein, high spin ferric center in a rhombic environment); Pseudomonas sp. [Bradley 1986]
- Iron (nonheme ferrous iron); Zea mays, Arabidopsis thaliana [Fritze 2004]
- Iron (one non-heme iron atom per monomer liganded to the sidechains of His161, His240, Glu322 and one acetate molecule); Pseudomonas sp. [Serre 1999]
- Iron (variable amounts of iron: 0.6-1.3 mol per mol of enzyme); Pseudomonas sp. [Lindstedt 1977]
- Mg2+ (101% of the activity with Fe2+); Sphingobium sp. [Liu 2020]
- Mn2+ (22% of the activity with Fe2+); Sphingobium sp. [Liu 2020]
- Zinc (0.68 mol of zinc per mol of enzyme); Pseudomonas sp. [Lindstedt 1982a]

Activators (+):
- regarding expression and acitvity, rich or complex media (surplus of yeast extract, addition of glycerol and buffering of pH) are superior to media with less complex composition. Supplementation of media with FeSO4 or tyrosine does not substantially upgrade expression and activity levels.; Arabidopsis thaliana [Lederer 2005]
- 1-butanol (5% v/v, 2.9fold activation); Sus scrofa [Roche 1982]
- 1-propanol (10% v/v, 2.1fold activation); Sus scrofa [Roche 1982]
- 2,6-dichlorophenol indophenol (competitive activator); Pseudomonas sp. [Lindstedt 1977]
- 2,6-dichlorophenol indophenol (reducing cofactor required, either ascorbate, or a combination of 2,6-dichlorophenol indophenol and glutathione); Homo sapiens [Lindstedt 1987a]
- 2,6-dichlorophenol indophenol (stimulates); Canis lupus familiaris [La Du 1956]
- acetone (10% v/v, 5.7fold activation); Sus scrofa [Roche 1982]
- acetonitrile (10% v/v, 3.6fold activation); Sus scrofa [Roche 1982]
- ascorbate (an optimized combination of ascorbate, 50 mM, catalase, 2.4 g/l, and iron, 0.05 mM, activates more than a combination of 2,6-dichlorophenolindophenol, glutathione and catalase); Pseudomonas sp. [Lindstedt 1977]
- ascorbate (reducing cofactor required, either ascorbate, or a combination of 2,6-dichlorophenol indophenol and glutathione in presence of catalase); Homo sapiens [Lindstedt 1987a, Lindblad 1977]
- ascorbate (required for activity); Streptomyces avermitilis [Gunsior 2004]
- catalase (from bovine liver, required for activity); Streptomyces avermitilis [Gunsior 2004]
- Cyclohexanol (5% v/v, 4.4fold activation); Sus scrofa [Roche 1982]
- dioxane (10% v/v, 2.8fold activation); Sus scrofa [Roche 1982]
- ethanol (10% v/v, 2fold activation); Sus scrofa [Roche 1982]
- ether (10% v/v, 2.6fold activation); Sus scrofa [Roche 1982]
- glutathione (reducing cofactor required, either ascorbate, or a combination of 2,6-dichlorophenol indophenol and glutathione in presence of catalase); Homo sapiens [Lindstedt 1987a, Lindblad 1977]
- methanol (10% v/v, 1.6fold activation); Sus scrofa [Roche 1982]
- methyl-cellosolve (10% v/v, 2.2fold activation); Sus scrofa [Roche 1982]
- tetrahydrofuran (10% v/v, 6.7fold activation); Sus scrofa [Roche 1982]
- Trypsin (liver enzyme appears to be present in an inactive form which can be activated by treatment with trypsin or by autolysis); Frog [Abbott 1974]

References:
[Buckthal 1987] Buckthal, D.J.; Roche, P.A.; Moorehead, T.J.; Forbes, B.J.R.; Hamilton, G.A. 4-Hydroxyphenylpyruvate dioxygenase from pig liver (1987), Methods Enzymol., 142, 132-138.
[Lindstedt 1987a] Lindstedt, S.; Odelhoeg, B. 4-Hydroxyphenylpyruvate dioxygenase from human liver (1987), Methods Enzymol., 142, 139-142.
[Lindstedt 1987b] Lindstedt, S.; Odelhoeg, B. 4-Hydroxyphenylpyruvate dioxygenase from Pseudomonas (1987), Methods Enzymol., 142, 143-148.
[Fellmann 1987] Fellmann, J.H. 4-Hydroxyphenylpyruvate dioxygenase from avian liver (1987), Methods Enzymol., 142, 148-154.
[Bradley 1986] Bradley, F.C.; Lindstedt, S.; Lipscomb, J.D.; Que, L.; Lawrence, A.; Rundgren, M. 4-Hydroxyphenylpyruvate dioxygenase is an iron-tyrosinate protein (1986), J. Biol. Chem., 261, 11693-11698.
[Pascal 1985] Pascal, R.A.; Oliver, M.A.; Chen, Y.C.J. Alternate substrates and inhibitors of bacterial 4-hydroxyphenylpyruvate dioxygenase (1985), Biochemistry, 24, 3158-3165.
[Rundgren 1983] Rundgren, M. Some kinetic properties of 4-hydroxyphenylpyruvate dioxygenase from Pseudomonas sp. strain P.J. 874 (1983), Eur. J. Biochem., 133, 657-663.
[Evans 1983] Evans, P.J. A nonenzymic oxygen uptake and its implications in the assay of 4-hydroxyphenylpyruvate dioxygenase by an oxygen electrode (1983), Experientia, 39, 274-275.
[Lindstedt 1982a] Lindstedt, S.; Rundgren, M. Blue color, metal content, and substrate binding in 4-hydroxyphenylpyruvate dioxygenase from Pseudomonas sp. strain P. J. 874 (1982), J. Biol. Chem., 257, 11922-11931.
[Lindstedt 1982b] Lindstedt, S.; Rundgren, M. Inhibition of 4-hydroxyphenylpyruvate dioxygenase from Pseudomonas sp. strain P.J. 874 the enol tautomer of the substrate (1982), Biochim. Biophys. Acta, 704, 66-74.
[Roche 1982] Roche, P.A.; Moorehead, T.J.; Hamilton, G.A. Purification and properties of hog liver 4-hydroxyphenylpyruvate dioxygenase (1982), Arch. Biochem. Biophys., 216, 62-73.
[Muehl 1982] Muehl, H.; Loeffelhardt, W. 4-Hydroxyphenylpyruvate dioxygenase is bound to thylakoid membranes from the cyanobacterium Anacystis nidulans (1982), FEMS Microbiol. Lett., 13, 9-12.
[Lin 2002] Lin, Y.L.; Huang, J.L.; Wu, C.S.; Liu, H.G.; Yang, D.Y. Design, synthesis, and evaluation of postulated transient intermediate and substrate analogues as inhibitors of 4-hydroxyphenylpyruvate dioxygenase (2002), Bioorg. Med. Chem. Lett., 12, 1709-1713.
[Lindblad 1977] Lindblad, B.; Lindstedt, G.; Lindstedt, S.; Rundgren, M. Purification and some properties of human 4-hydroxyphenylpyruvate dioxygenase (I) (1977), J. Biol. Chem., 252, 5073-5084.
[Rundgren 1977a] Rundgren, M. Multiple forms of human 4-hydroxyphenylpyruvate dioxygenase (II) (1977), J. Biol. Chem., 252, 5085-5093.
[Rundgren 1977b] Rundgren, M. Steady state kinetics of 4-hydroxyphenylpyruvate dioxygenase from human liver (III) (1977), J. Biol. Chem., 252, 5094-5099.
[Lindstedt 1977] Lindstedt, S.; Odelhoeg, B.; Rundgren, M. Purification and some properties of 4-hydroxyphenylpyruvate dioxygenase from Pseudomonas sp. P. J. 874 (1977), Biochemistry, 16, 3369-3377.
[Nakai 1975] Nakai, C.; Nozaki, M.; Hayaishi, O. Studies on a possible reaction intermediate of p-hydroxyphenylpyruvate dioxygenase (1975), Biochem. Biophys. Res. Commun., 67, 590-595.
[Wada 1975] Wada, G.H.; Fellman, J.H.; Fujita, T.S.; Roth, E.S. Purification and properties of avian liver p-hydroxyphenylpyruvate hydroxylase (1975), J. Biol. Chem., 250, 6720-6726.
[Garcia 1997] Garcia, I.; Rodgers, M.; Lenne, C.; Rolland, A.; Sailland, A.; Matringe, M. Subcellular localization and purification of a p-hydroxyphenylpyruvate dioxygenase from cultured carrot cells and characterization of the corresponding cDNA (1997), Biochem. J., 325, 761-769.
[Abbott 1974] Abbott, M.T.; Udenfriend, S. alpha-Ketoglutarate-coupled dioxygenases (1974), Mol. Mech. Oxygen Activ. (Hayaishi, O., ed.) Academic Press, New York, , 167-214.
[Fellman 1972] Fellman, J.H.; Fujita, T.S.; Roth, E.S. Assay, properties and tissue distribution of p-hydroxyphenylpyruvate hydroxylase (1972), Biochim. Biophys. Acta, 284, 90-100.
[La Du 1956] La Du, B.N.; Zannoni, V.G. The tyrosine oxidation system of liver (1956), J. Biol. Chem., 219, 273-281.
[Barta 1996] Barta, I.C.; Boeger, P. Purification and characterization of 4-hydroxyphenylpyruvate dioxygenase from maize (1996), Pestic. Sci., 48, 109-116.
[Forbes 1994] Forbes, B.J.R.; Hamilton, G.A. Mechanism and mechanism-based inactivation of 4-hydroxyphenylpyruvate dioxygenase (1994), Bioorg. Chem., 22, 343-361.
[Ellis 1996] Ellis, M.K.; Whitfield, A.C.; Gowans, L.A.; Auton, T.R.; Provan, W.M.; Lock, E.A.; Lee, D.L.; Smith, L.L. Characterization of the interaction of 2-[2-nitro-4-(trifluoromethyl)benzoyl]-4,4,6,6-tetramethylcyclohexane-1,3,5-trione with rat hepatic 4-hydroxyphenylpyruvate dioxygenase (1996), Chem. Res. Toxicol., 9, 24-27.
[Aarenstrup 2002] Aarenstrup, L.; Falch, A.M.; Jakobsen, K.K.; Neve, S.; Henriksen, L.L.; Tommerup, N.; Leffers, H.; Kristiansen, K. Expression and post-translational modification of human 4-hydroxy-phenylpyruvate dioxygenase (2002), Cell Biol. Int., 26, 615-625.
[Serre 1999] Serre, L.; Sailland, A.; Sy, D.; Boudec, P.; Rolland, A.; Pebay-Peyroula, E.; Cohen-Addad, C. Crystal structure of Pseudomonas fluorescens 4-hydroxyphenylpyruvate dioxygenase: an enzyme involved in the tyrosine degradation pathway (1999), Structure Fold. Des., 7, 977-988.
[Garcia 2000] Garcia, I.; Job, D.; Matringe, M. Inhibition of p-hydroxyphenylpyruvate dioxygenase by the diketonitrile of isoxaflutole: A case of half-site reactivity (2000), Biochemistry, 39, 7501-7507.
[Ellis 1995] Ellis, M.K.; Whitfield, A.C.; Gowans, L.A.; Auton, T.R.; Provan, W.M.; Lock, E.A.; Smith, L.L. Inhibition of 4-hydroxyphenylpyruvate dioxygenase by 2-(2-nitro-4-trifluoromethylbenzoyl)-cyclohexane-1,3-dione and 2-(2-chloro-4-methanesulfonylbenzoyl)-cyclohexane-1,3-dione (1995), Toxicol. Appl. Pharmacol., 133, 12-19.
[Garcia 1999] Garcia, I.; Rodgers, M.; Pepin, R.; Hsieh, T.F.; Matringe, M. Characterization and subcellular compartmentation of recombinant 4-hydroxyphenylpyruvate dioxygenase from Arabidopsis in transgenic tobacco (1999), Plant Physiol., 119, 1507-1516.
[Kavana 2003] Kavana, M.; Moran, G.R. Interaction of (4-hydroxyphenyl)pyruvate dioxygenase with the specific inhibitor 2-[2-nitro-4-(trifluoromethyl)benzoyl]-1,3-cyclohexanedione (2003), Biochemistry, 42, 10238-10245.
[Johnson-Winters 2003] Johnson-Winters, K.; Purpero, V.M.; Kavana, M.; Nelson, T.; Moran, G.R. (4-Hydroxyphenyl)pyruvate dioxygenase from Streptomyces avermitilis: the basis for ordered substrate addition (2003), Biochemistry, 42, 2072-2080.
[Yang 2004] Yang, C.; Pflugrath, J.W.; Camper, D.L.; Foster, M.L.; Pernich, D.J.; Walsh, T.A. Structural basis for herbicidal inhibitor selectivity revealed by comparison of crystal structures of plant and mammalian 4-hydroxyphenylpyruvate dioxygenases (2004), Biochemistry, 43, 10414-10423.
[Borowski 2004] Borowski, T.; Bassan, A.; Siegbahn, P.E. 4-Hydroxyphenylpyruvate dioxygenase: a hybrid density functional study of the catalytic reaction mechanism (2004), Biochemistry, 43, 12331-12342.
[Brownlee 2004] Brownlee, J.M.; Johnson-Winters, K.; Harrison, D.H.; Moran, G.R. Structure of the ferrous form of (4-hydroxyphenyl)pyruvate dioxygenase from Streptomyces avermitilis in complex with the therapeutic herbicide, NTBC (2004), Biochemistry, 43, 6370-6377.
[Gunsior 2004] Gunsior, M.; Ravel, J.; Challis, G.L.; Townsend, C.A. Engineering p-hydroxyphenylpyruvate dioxygenase to a p-hydroxymandelate synthase and Evidence for the proposed benzene oxide intermediate in homogentisate formation (2004), Biochemistry, 43, 663-674.
[Neidig 2004] Neidig, M.L.; Kavana, M.; Moran, G.R.; Solomon, E.I. CD and MCD studies of the non-heme ferrous active site in (4-hydroxyphenyl)pyruvate dioxygenase: correlation between oxygen activation in the extradiol and alpha-KG-dependent dioxygenases (2004), J. Am. Chem. Soc., 126, 4486-4487.
[Fritze 2004] Fritze, I.M.; Linden, L.; Freigang, J.; Auerbach, G.; Huber, R.; Steinbacher, S. The crystal structures of Zea mays and Arabidopsis 4-hydroxyphenylpyruvate dioxygenase (2004), Plant Physiol., 134, 1388-1400.
[Johnson-Winters 2005] Johnson-Winters, K.; Purpero, V.M.; Kavana, M.; Moran, G.R. Accumulation of multiple intermediates in the catalytic cycle of (4-hydroxyphenyl)pyruvate dioxygenase from Streptomyces avermitilis (2005), Biochemistry, 44, 7189-7199.
[Purpero 2006] Purpero, V.M.; Moran, G.R. Catalytic, noncatalytic, and inhibitory phenomena: kinetic analysis of (4-hydroxyphenyl)pyruvate dioxygenase from Arabidopsis thaliana (2006), Biochemistry, 45, 6044-6055.
[Lederer 2005] Lederer, B.; Boeger, P. Recombinant p-hydroxyphenylpyruvate dioxygenase of high activity (2005), Z. Naturforsch. C, 60, 549-556.
[Loprasert 2007] Loprasert, S.; Whangsuk, W.; Dubbs, J.M.; Sallabhan, R.; Somsongkul, K.; Mongkolsuk, S. HpdR is a transcriptional activator of Sinorhizobium meliloti hpdA, which encodes a herbicide-targeted 4-hydroxyphenylpyruvate dioxygenase (2007), J. Bacteriol., 189, 3660-3664.
[Yang 2007] Yang, H.; Wang, L.; Xie, Z.; Tian, Y.; Liu, G.; Tan, H. The tyrosine degradation gene hppD is transcriptionally activated by HpdA and repressed by HpdR in Streptomyces coelicolor, while hpdA is negatively autoregulated and repressed by HpdR (2007), Mol. Microbiol., 65, 1064-1077.
[Grossmann 2007] Grossmann, K.; Ehrhardt, T. On the mechanism of action and selectivity of the corn herbicide topramezone: a new inhibitor of 4-hydroxyphenylpyruvate dioxygenase (2007), Pest Manag. Sci., 63, 429-439.
[Molchanov 2009] Molchanov, S.; Gryff-Keller, A. Inhibition of 4-hydroxyphenylpyruvate dioxygenase by 2-[2-nitro-4-(trifluoromethyl)benzoyl]-1,3-cyclohexanedione (2009), Acta Biochim. Pol., 56, 447-454.
[Liang 2008] Liang, Y.; Minami, H.; Sato, F. Isolation of herbicide-resistant 4-hydroxyphenylpyruvate dioxygenase from cultured Coptis japonica cells (2008), Biosci. Biotechnol. Biochem., 72, 3059-3062.
[He 2009] He, P.; Moran, G.R. We two alone will sing: the two-substrate alpha-keto acid-dependent oxygenases (2009), Curr. Opin. Chem. Biol., 13, 436-443.
[Turick 2009] Turick, C.E.; Beliaev, A.S.; Zakrajsek, B.A.; Reardon, C.L.; Lowy, D.A.; Poppy, T.E.; Maloney, A.; Ekechukwu, A.A. The role of 4-hydroxyphenylpyruvate dioxygenase in enhancement of solid-phase electron transfer by Shewanella oneidensis MR-1 (2009), FEMS Microbiol. Ecol., 68, 223-225.
[Xiao 2009] Xiao, Y.; Di, P.; Chen, J.; Liu, Y.; Chen, W.; Zhang, L. Characterization and expression profiling of 4-hydroxyphenylpyruvate dioxygenase gene (Smhppd) from Salvia miltiorrhiza hairy root cultures (2009), Mol. Biol. Rep., 36, 2019-2029.
[Shah 2011] Shah, D.D.; Conrad, J.A.; Heinz, B.; Brownlee, J.M.; Moran, G.R. Evidence for the mechanism of hydroxylation by 4-hydroxyphenylpyruvate dioxygenase and hydroxymandelate synthase from intermediate partitioning in active site variants (2011), Biochemistry, 50, 7694-7704.
[Shah 2013] Shah, D.; Conrad, J.; Moran, G. Intermediate partitioning kinetic isotope effects for the NIH shift of 4-hydroxyphenylpyruvate dioxygenase and the hydroxylation reaction of hydroxymandelate synthase reveal mechanistic complexity (2013), Biochemistry, 52, 6097-6107.
[Raspail 2011] Raspail, C.; Graindorge, M.; Moreau, Y.; Crouzy, S.; Lefebvre, B.; Robin, A.Y.; Dumas, R.; Matringe, M. 4-hydroxyphenylpyruvate dioxygenase catalysis: identification of catalytic residues and production of a hydroxylated intermediate shared with a structurally unrelated enzyme (2011), J. Biol. Chem., 286, 26061-26070.
[Lin 2013] Lin, J.F.; Sheih, Y.L.; Chang, T.C.; Chang, N.Y.; Chang, C.W.; Shen, C.P.; Lee, H.J. The interactions in the carboxyl terminus of human 4-hydroxyphenylpyruvate dioxygenase are critical to mediate the conformation of the final helix and the tail to shield the active site for catalysis (2013), PLoS ONE, 8, e69733.
[Frick 2014] Frick, E.; Spatzal, T.; Gerhardt, S.; Krämer, A.; Einsle, O.; Hüttel, W. Structural and functional characterization of 4-hydroxyphenylpyruvate dioxygenase from the thermoacidophilic archaeon Picrophilus torridus (2014), Extremophiles, 18, 641-651.
[Rocaboy-Faquet 2014] Rocaboy-Faquet, E.; Noguer, T.; Romdhane, S.; Bertrand, C.; Dayan, F.E.; Barthelmebs, L. Novel bacterial bioassay for a high-throughput screening of 4-hydroxyphenylpyruvate dioxygenase inhibitors (2014), Appl. Microbiol. Biotechnol., 98, 7243-7252 .
[Moran 2014] Moran, G. 4-Hydroxyphenylpyruvate dioxygenase and hydroxymandelate synthase exemplars of the alpha-keto acid dependent oxygenases (2014), Arch. Biochem. Biophys., 544, 58-68 .
[Salerno 2014] Salerno, C.; Zicari, A.; Mari, E.; D'Eufemia, P. Scavenging properties of neutrophil 4-hydroxyphenylpyruvate dioxygenase are based on a hypothesis that does not stand up to scrutiny (2014), Biomed. Pharmacother., 68, 1045-1048 .
[Xu 2014] Xu, Y.L.; Lin, H.Y.; Cao, R.J.; Ming, Z.Z.; Yang, W.C.; Yang, G.F. Pyrazolone-quinazolone hybrids a novel class of human 4-hydroxyphenylpyruvate dioxygenase inhibitors (2014), Bioorg. Med. Chem., 22, 5194-5211 .
[Xu 2015] Xu, Y.L.; Lin, H.Y.; Ruan, X.; Yang, S.G.; Hao, G.F.; Yang, W.C.; Yang, G.F. Synthesis and bioevaluation of pyrazole-benzimidazolone hybrids as novel human 4-hydroxyphenylpyruvate dioxygenase inhibitors (2015), Eur. J. Med. Chem., 92, 427-438 .
[Garcia 2015] Garcia, P.; Moreau, A.; Ierich, J.; Vig, A.; Higa, A.; Oliveira, G.; Abdalla, F.; Hausen, M.; Leite, F. A nanobiosensor based on 4-hydroxyphenylpyruvate dioxygenase enzyme for mesotrione detection (2015), IEEE Sens. J., 15, 2106-2113 .
[Kramer 2014] Kramer, C.M.; Launis, K.L.; Traber, M.G.; Ward, D.P. Vitamin E levels in soybean (Glycine max (L.) Merr.) expressing a p-hydroxyphenylpyruvate gene from oat (Avena sativa L.) (2014), J. Agric. Food Chem., 62, 3453-3457 .
[Wang 2015a] Wang, D.W.; Lin, H.Y.; Cao, R.J.; Chen, T.; Wu, F.X.; Hao, G.F.; Chen, Q.; Yang, W.C.; Yang, G.F. Synthesis and herbicidal activity of triketone-quinoline hybrids as novel 4-hydroxyphenylpyruvate dioxygenase inhibitors (2015), J. Agric. Food Chem., 63, 5587-5596 .
[Wang 2016] Wang, D.W.; Lin, H.Y.; He, B.; Wu, F.X.; Chen, T.; Chen, Q.; Yang, W.C.; Yang, G.F. An efficient one-pot synthesis of 2-(aryloxyacetyl)cyclohexane-1,3-diones as herbicidal 4-hydroxyphenylpyruvate dioxygenase inhibitors (2016), J. Agric. Food Chem., 64, 8986-8993 .
[Wojcik 2014] Wojcik, A.; Broclawik, E.; Siegbahn, P.E.; Lundberg, M.; Moran, G.; Borowski, T. Role of substrate positioning in the catalytic reaction of 4-hydroxyphenylpyruvate dioxygenase - a QM/MM study (2014), J. Am. Chem. Soc., 136, 14472-14485 .
[Silva 2015] Silva, T.; Dos Santos Pires, M.; De Castro, A.; Da Cunha, E.; Caetano, M.; Ramalho, T. Molecular insight into the inhibition mechanism of plant and rat 4-hydroxyphenylpyruvate dioxygenase by molecular docking and DFT calculations (2015), Med. Chem. Res., 24, 3958-3971 .
[Wang 2015b] Wang, D.W.; Lin, H.Y.; Cao, R.J.; Ming, Z.Z.; Chen, T.; Hao, G.F.; Yang, W.C.; Yang, G.F. Design, synthesis and herbicidal activity of novel quinazoline-2,4-diones as 4-hydroxyphenylpyruvate dioxygenase inhibitors (2015), Pest Manag. Sci., 71, 1122-1132 .
[Chiari 2015] Chiari, M.E.; Tosoni, L.; Joray, M.B.; Diaz Napal, G.N.; Palacios, S.M.; Ruiz, G.M.; Vera, D.M.; Carpinella, M.C. The inhibitory activity of plants from central Argentina on p-hydroxyphenylpyruvate dioxygenase. Isolation and mechanism of inhibition of a flavanone from Flourensia oolepis (2015), Planta Med., 81, 1382-1391 .
[Jiang 2017] Jiang, J.; Chen, Z.; Ban, L.; Wu, Y.; Huang, J.; Chu, J.; Fang, S.; Wang, Z.; Gao, H.; Wang, X. p-Hydroxyphenylpyruvate dioxygenase from Medicago sativa is involved in vitamin E biosynthesis and abscisic acid-mediated seed germination (2017), Sci. Rep., 7, 40625 .
[Seo 2020] Seo, D.; Choi, K. Heterologous production of pyomelanin biopolymer using 4-hydroxyphenylpyruvate dioxygenase isolated from Ralstonia pickettii in Escherichia coli (2020), Biochem. Eng. J., 157, 107548 .
[Huang 2021] Huang, C.W.; Hwang, C.C.; Chang, Y.L.; Liu, J.T.; Wu, S.P.; Huang, K.L.; Huang, W.M.; Lee, H.J. Functional role of residues involved in substrate binding of human 4-hydroxyphenylpyruvate dioxygenase (2021), Biochem. J., 478, 2201-2215 .
[Singh 2018] Singh, D.; Kumar, J.; Kumar, A. Isolation of pyomelanin from bacteria and evidences showing its synthesis by 4-hydroxyphenylpyruvate dioxygenase enzyme encoded by hppD gene (2018), Int. J. Biol. Macromol., 119, 864-873 .
[Fu 2019] Fu, Y.; Zhang, D.; Zhang, S.Q.; Liu, Y.X.; Guo, Y.Y.; Wang, M.X.; Gao, S.; Zhao, L.X.; Ye, F. Discovery of N-aroyl diketone/triketone derivatives as novel 4-hydroxyphenylpyruvate dioxygenase inhibiting-based herbicides (2019), J. Agric. Food Chem., 67, 11839-11847 .
[Liu 2020] Liu, B.; Peng, Q.; Sheng, M.; Ni, H.; Xiao, X.; Tao, Q.; He, Q.; He, J. Isolation and characterization of a topramezone-resistant 4-hydroxyphenylpyruvate dioxygenase from Sphingobium sp. TPM-19 (2020), J. Agric. Food Chem., 68, 1022-1029 .
[Feng 2020] Feng, A.N.; Huang, C.W.; Lin, C.H.; Chang, Y.L.; Ni, M.Y.; Lee, H.J. Role of the N-terminus in human 4-hydroxyphenylpyruvate dioxygenase activity (2020), J. Biochem., 167, 315-322 .
[Hawkes 2019] Hawkes, T.R.; Langford, M.P.; Viner, R.; Blain, R.E.; Callaghan, F.M.; Mackay, E.A.; Hogg, B.V.; Singh, S.; Dale, R.P. Characterization of 4-hydroxyphenylpyruvate dioxygenases, inhibition by herbicides and engineering for herbicide tolerance in crops (2019), Pestic. Biochem. Physiol., 156, 9-28 .
[Schindler 2019] Schindler, C.E.M.; Hollenbach, E.; Mietzner, T.; Schleifer, K.J.; Zacharias, M. Free energy calculations elucidate substrate binding, gating mechanism, and tolerance-promoting mutations in herbicide target 4-hydroxyphenylpyruvate dioxygenase (2019), Protein Sci., 28, 1048-1058 .
[Lin 2019b] Lin, H.; Chen, X.; Chen, J.; Wang, D.; Wu, F.; Lin, S.; Zhan, C.; Wu, J.; Yang, W.; Yang, G. Crystal structure of 4-hydroxyphenylpyruvate dioxygenase in complex with substrate reveals a new starting point for herbicide discovery (2019), Research (Wash. D.C.), 2019, 2602414 .